A compound

Properties
- Formula: C23H38O5
- Exact mass: 394.2719
- Mol weight: 394.54
- Sequence: 0 Mtk  1 Mtd  2 Mtd  3 Man  4 Mte  5 Etk  6 Mtk  7 Man
- Type: PK
- Organism: Streptomyces fradiae
- Gene: 0-2 tylG [UP:O33954]; 3 tylG [UP:O33955]; 4-5 tylG [UP:O33956]; 6 tylG [UP:O33957]; 7 tylG [UP:O33958]

Reactions
- 5 Methylmalonyl-CoA + 2 Malonyl-CoA + (2S)-Ethylmalonyl-CoA + 7 NADPH + 7 H+ <=> 8 CoA + this compound + 8 CO2 + 3 H2O + 7 NADP+ (R06448)
- this compound + dTDP-D-mycaminose <=> 5-O-beta-D-Mycaminosyltylactone + dTDP (R06450, EC 2.4.1.316)

Pathways
- Biosynthesis of 12-, 14- and 16-membered macrolides (map00522)
- Metabolic pathways (map01100)
- Biosynthesis of secondary metabolites (map01110)

Modules
- Tylosin biosynthesis, methylmalonyl-CoA + malonyl-CoA => this compound => tylosin (M00773)

Classification
- Lipids > PK  Polyketides > PK04 Macrolides and lactone polyketides

This compound is Tylactone.
KEGG compound C12000
Also called: Protylonolide

Cross-references
- CAS: 74758-60-4
- PubChem: 14161
- ChEBI: 29700
- J-GLOBAL: J128.611K
